Reaction: S-adenosyl-L-homocysteine + a 2'-O-methylcytidine1920 in 23S rRNA + H(+) = S-adenosyl-L-methionine + a cytidine1920 in 23S rRNA
Mass and charge balanced.

The same reaction in each source database:
- MetaCyc: S-adenosyl-L-methionine + a cytidine1920 in 23S rRNA => a 2'-O-methylcytidine1920 in 23S rRNA + S-adenosyl-L-homocysteine + H+
- ModelSEED: S-Adenosyl-L-methionine + 23S-rRNA-cytidine-1920 = S-Adenosyl-homocysteine + H+ + 23S-rRNA-2-O-methylcytidine1920

Names: TlyA (ambiguous); 23S rRNA (cytidine1920-2'-O)-methyltransferase; RXN-12463.c; S-adenosyl-L-methionine:23S rRNA (cytidine1920-2'-O)-methyltransferase; 23S rRNA (cytidine(1920)-2'-O)-methyltransferase
EC numbers: 2.1.1.226 (23S rRNA (cytidine(1920)-2'-O)-methyltransferase)
Source identifiers: MetaCyc RXN-12463, ModelSEED rxn22926
MetaNetX MNXR117575
